TNFSF9 (tumor necrosis factor (ligand) superfamily, member 9)
Signalling relations curated in SPIKE. Organism: Homo sapiens.

- Downstream: TNFSF9 activates (+) TNFRSF9 by physical interaction [Dimberg 2006, PMID 16596186]
- Interacts with: TRAF1 (IP) [PMID 16713569]; TRAF2 (IP) [PMID 16713569]